4-(4-fluorophenyl)-2-(4-hydroxyphenyl)-5-(4-pyridyl)imidazole
Rattus norvegicus, Comparative Toxicogenomics Database, MeSH C090942

4-(4-fluorophenyl)-2-(4-hydroxyphenyl)-5-(4-pyridyl)imidazole results in decreased phosphorylation of protein:
- Atf2 (PMID 11512036)

4-(4-fluorophenyl)-2-(4-hydroxyphenyl)-5-(4-pyridyl)imidazole results in increased expression of protein:
- Mapk14 (PMID 16046226)

4-(4-fluorophenyl)-2-(4-hydroxyphenyl)-5-(4-pyridyl)imidazole results in decreased expression of mRNA:
- Ptgs2 (PMID 25233930)

Interactions in context:
- 4-(4-fluorophenyl)-2-(4-hydroxyphenyl)-5-(4-pyridyl)imidazole inhibits the reaction [[cirazoline results in increased activity of ADRA1A protein] which results in increased transport of Glucose] (PMID 15550506)
- 4-(4-fluorophenyl)-2-(4-hydroxyphenyl)-5-(4-pyridyl)imidazole inhibits the reaction [AGT protein results in increased phosphorylation of AKT1 protein] (PMID 15525798)
- 4-(4-fluorophenyl)-2-(4-hydroxyphenyl)-5-(4-pyridyl)imidazole inhibits the reaction [AGT protein results in increased phosphorylation of EGFR protein] (PMID 15525798)
- 4-(4-fluorophenyl)-2-(4-hydroxyphenyl)-5-(4-pyridyl)imidazole inhibits the reaction [Quercetin results in increased expression of ALPL protein] (PMID 26053266)
- 4-(4-fluorophenyl)-2-(4-hydroxyphenyl)-5-(4-pyridyl)imidazole inhibits the reaction [Quercetin results in increased expression of ANGPT1 mRNA] (PMID 26053266)
- 4-(4-fluorophenyl)-2-(4-hydroxyphenyl)-5-(4-pyridyl)imidazole inhibits the reaction [[nonylphenol co-treated with octylphenol] results in decreased expression of BDNF protein] (PMID 38642822)
- 4-(4-fluorophenyl)-2-(4-hydroxyphenyl)-5-(4-pyridyl)imidazole inhibits the reaction [Quercetin results in increased expression of BGLAP mRNA] (PMID 26053266)
- 4-(4-fluorophenyl)-2-(4-hydroxyphenyl)-5-(4-pyridyl)imidazole inhibits the reaction [Quercetin results in increased expression of BMP2 mRNA] (PMID 26053266)
- 4-(4-fluorophenyl)-2-(4-hydroxyphenyl)-5-(4-pyridyl)imidazole inhibits the reaction [potassium bromate results in increased expression of CDKN1A protein] (PMID 20067818)
- 4-(4-fluorophenyl)-2-(4-hydroxyphenyl)-5-(4-pyridyl)imidazole inhibits the reaction [Quercetin results in increased expression of COL1A1 mRNA] (PMID 26053266)
- 4-(4-fluorophenyl)-2-(4-hydroxyphenyl)-5-(4-pyridyl)imidazole inhibits the reaction [[Cadmium Chloride results in increased abundance of Cadmium] which results in increased phosphorylation of CREB1 protein] (PMID 30794693)
- 4-(4-fluorophenyl)-2-(4-hydroxyphenyl)-5-(4-pyridyl)imidazole inhibits the reaction [[nonylphenol co-treated with octylphenol] results in decreased phosphorylation of CREB1 protein] (PMID 38642822)
- 4-(4-fluorophenyl)-2-(4-hydroxyphenyl)-5-(4-pyridyl)imidazole inhibits the reaction [Tetrachlorodibenzodioxin results in increased activity of CYP1A1 protein] (PMID 16901605)
- 4-(4-fluorophenyl)-2-(4-hydroxyphenyl)-5-(4-pyridyl)imidazole inhibits the reaction [Benzo(a)pyrene results in increased expression of CYP1B1 protein] (PMID 25233930)
- 4-(4-fluorophenyl)-2-(4-hydroxyphenyl)-5-(4-pyridyl)imidazole inhibits the reaction [TNF protein promotes the reaction [Benzo(a)pyrene results in increased expression of CYP1B1 protein]] (PMID 25233930)
- 4-(4-fluorophenyl)-2-(4-hydroxyphenyl)-5-(4-pyridyl)imidazole inhibits the reaction [Isoproterenol results in increased expression of EGR1 protein] (PMID 15621046)
- 4-(4-fluorophenyl)-2-(4-hydroxyphenyl)-5-(4-pyridyl)imidazole inhibits the reaction [Doxorubicin results in decreased expression of EP300 protein] (PMID 15767673)
- 4-(4-fluorophenyl)-2-(4-hydroxyphenyl)-5-(4-pyridyl)imidazole inhibits the reaction [Doxorubicin results in increased degradation of EP300 protein] (PMID 15767673)
- 4-(4-fluorophenyl)-2-(4-hydroxyphenyl)-5-(4-pyridyl)imidazole inhibits the reaction [MAP2K6 protein results in decreased expression of EP300 protein] (PMID 15767673)
- 4-(4-fluorophenyl)-2-(4-hydroxyphenyl)-5-(4-pyridyl)imidazole inhibits the reaction [Doxorubicin results in increased expression of FBXO32 mRNA] (PMID 18346979)
- 4-(4-fluorophenyl)-2-(4-hydroxyphenyl)-5-(4-pyridyl)imidazole inhibits the reaction [Dexamethasone affects the localization of FOXO1 protein] (PMID 20181797)
- 4-(4-fluorophenyl)-2-(4-hydroxyphenyl)-5-(4-pyridyl)imidazole inhibits the reaction [TNF protein results in decreased expression of GJA1 protein] (PMID 25268939)
- 4-(4-fluorophenyl)-2-(4-hydroxyphenyl)-5-(4-pyridyl)imidazole inhibits the reaction [Quercetin results in increased expression of HMOX1 protein] (PMID 15118350)
- 4-(4-fluorophenyl)-2-(4-hydroxyphenyl)-5-(4-pyridyl)imidazole inhibits the reaction [Quercetin results in increased expression of IBSP mRNA] (PMID 26053266)
- 4-(4-fluorophenyl)-2-(4-hydroxyphenyl)-5-(4-pyridyl)imidazole inhibits the reaction [Soot results in increased secretion of IL1A protein] (PMID 19782127)
- 4-(4-fluorophenyl)-2-(4-hydroxyphenyl)-5-(4-pyridyl)imidazole inhibits the reaction [Arsenic Trioxide results in increased expression of and results in increased secretion of IL1B protein] (PMID 27174766)
- 4-(4-fluorophenyl)-2-(4-hydroxyphenyl)-5-(4-pyridyl)imidazole inhibits the reaction [Soot results in increased secretion of IL1B protein] (PMID 19782127)
- [4-(4-fluorophenyl)-2-(4-hydroxyphenyl)-5-(4-pyridyl)imidazole co-treated with Acrylamide] results in decreased expression of IL6 mRNA (PMID 29426002)
- 4-(4-fluorophenyl)-2-(4-hydroxyphenyl)-5-(4-pyridyl)imidazole inhibits the reaction [Soot results in increased secretion of IL6 protein] (PMID 19782127)
- 4-(4-fluorophenyl)-2-(4-hydroxyphenyl)-5-(4-pyridyl)imidazole inhibits the reaction [[TNF protein co-treated with Benzo(a)pyrene] results in increased expression of IL6 protein] (PMID 21745554)
- [4-(4-fluorophenyl)-2-(4-hydroxyphenyl)-5-(4-pyridyl)imidazole results in decreased activity of JUN protein] which results in decreased susceptibility to Paraquat (PMID 17324951)
- 4-(4-fluorophenyl)-2-(4-hydroxyphenyl)-5-(4-pyridyl)imidazole inhibits the reaction [[nonylphenol co-treated with octylphenol] results in decreased expression of MAOA protein] (PMID 38642822)
- 4-(4-fluorophenyl)-2-(4-hydroxyphenyl)-5-(4-pyridyl)imidazole inhibits the reaction [Quercetin results in increased phosphorylation of MAPK1 protein] (PMID 26053266)
- 4-(4-fluorophenyl)-2-(4-hydroxyphenyl)-5-(4-pyridyl)imidazole inhibits the reaction [Dexamethasone affects the localization of MAPK14 protein modified form] (PMID 20181797)
- 4-(4-fluorophenyl)-2-(4-hydroxyphenyl)-5-(4-pyridyl)imidazole inhibits the reaction [Quercetin results in increased phosphorylation of MAPK3 protein] (PMID 26053266)
- 4-(4-fluorophenyl)-2-(4-hydroxyphenyl)-5-(4-pyridyl)imidazole inhibits the reaction [TNF protein results in increased expression of MAPKAPK2 protein modified form] (PMID 25233930)
- 4-(4-fluorophenyl)-2-(4-hydroxyphenyl)-5-(4-pyridyl)imidazole inhibits the reaction [Phenylephrine results in increased expression of MEF2C mRNA] (PMID 10737771)
- 4-(4-fluorophenyl)-2-(4-hydroxyphenyl)-5-(4-pyridyl)imidazole inhibits the reaction [RELA protein binds to MMP9 promoter] (PMID 23774252)
- 4-(4-fluorophenyl)-2-(4-hydroxyphenyl)-5-(4-pyridyl)imidazole inhibits the reaction [TNF protein results in increased expression of and results in increased secretion of MMP9 protein] (PMID 23774252)
- 4-(4-fluorophenyl)-2-(4-hydroxyphenyl)-5-(4-pyridyl)imidazole inhibits the reaction [TNF protein results in increased expression of MMP9 mRNA] (PMID 23774252)
- 4-(4-fluorophenyl)-2-(4-hydroxyphenyl)-5-(4-pyridyl)imidazole inhibits the reaction [Acrylamide results in increased expression of NFE2L2 protein] (PMID 29426002)
- 4-(4-fluorophenyl)-2-(4-hydroxyphenyl)-5-(4-pyridyl)imidazole inhibits the reaction [Lipopolysaccharides results in increased expression of NOS2 mRNA] (PMID 24312512)
- 4-(4-fluorophenyl)-2-(4-hydroxyphenyl)-5-(4-pyridyl)imidazole inhibits the reaction [Phenylephrine results in increased expression of NPPA mRNA] (PMID 25341891)
- 4-(4-fluorophenyl)-2-(4-hydroxyphenyl)-5-(4-pyridyl)imidazole inhibits the reaction [Acrylamide results in increased expression of NQO1 mRNA] (PMID 29426002)
- 4-(4-fluorophenyl)-2-(4-hydroxyphenyl)-5-(4-pyridyl)imidazole inhibits the reaction [[nonylphenol co-treated with octylphenol] results in decreased phosphorylation of NTRK2 protein] (PMID 38642822)
- 4-(4-fluorophenyl)-2-(4-hydroxyphenyl)-5-(4-pyridyl)imidazole inhibits the reaction [Phenylephrine results in decreased expression of NUP62 protein] (PMID 25341891)
- 4-(4-fluorophenyl)-2-(4-hydroxyphenyl)-5-(4-pyridyl)imidazole inhibits the reaction [TNF protein results in increased expression of and results in increased phosphorylation of PPARD protein] (PMID 12512042)
- 4-(4-fluorophenyl)-2-(4-hydroxyphenyl)-5-(4-pyridyl)imidazole inhibits the reaction [[Cadmium Chloride results in increased abundance of Cadmium] which results in increased expression of PTGS2 protein] (PMID 30794693)
- 4-(4-fluorophenyl)-2-(4-hydroxyphenyl)-5-(4-pyridyl)imidazole inhibits the reaction [[TNF protein co-treated with Benzo(a)pyrene] results in increased expression of PTGS2 protein] (PMID 21745554)
- 4-(4-fluorophenyl)-2-(4-hydroxyphenyl)-5-(4-pyridyl)imidazole inhibits the reaction [Phenylephrine affects the localization of and affects the expression of RANBP1 protein] (PMID 25341891)
- 4-(4-fluorophenyl)-2-(4-hydroxyphenyl)-5-(4-pyridyl)imidazole inhibits the reaction [Acrylamide results in increased expression of RELA protein] (PMID 29426002)
- 4-(4-fluorophenyl)-2-(4-hydroxyphenyl)-5-(4-pyridyl)imidazole inhibits the reaction [TNF protein affects the localization of RELA protein] (PMID 23774252)
- 4-(4-fluorophenyl)-2-(4-hydroxyphenyl)-5-(4-pyridyl)imidazole inhibits the reaction [Benzo(a)pyrene promotes the reaction [TNF protein results in increased expression of RPS6KA5 protein modified form]] (PMID 25233930)
- 4-(4-fluorophenyl)-2-(4-hydroxyphenyl)-5-(4-pyridyl)imidazole inhibits the reaction [TNF protein results in increased expression of RPS6KA5 protein modified form] (PMID 25233930)
- 4-(4-fluorophenyl)-2-(4-hydroxyphenyl)-5-(4-pyridyl)imidazole inhibits the reaction [Quercetin results in increased expression of RUNX2 mRNA] (PMID 26053266)
- 4-(4-fluorophenyl)-2-(4-hydroxyphenyl)-5-(4-pyridyl)imidazole inhibits the reaction [[nonylphenol co-treated with octylphenol] results in decreased expression of SIRT1 protein] (PMID 38642822)
- 4-(4-fluorophenyl)-2-(4-hydroxyphenyl)-5-(4-pyridyl)imidazole inhibits the reaction [bifenthrin analog results in increased expression of SOD1 protein] (PMID 22718203)
- 4-(4-fluorophenyl)-2-(4-hydroxyphenyl)-5-(4-pyridyl)imidazole inhibits the reaction [bifenthrin analog results in increased expression of SOD2 protein] (PMID 22718203)
- 4-(4-fluorophenyl)-2-(4-hydroxyphenyl)-5-(4-pyridyl)imidazole inhibits the reaction [Quercetin results in increased expression of SPP1 mRNA] (PMID 26053266)
- 4-(4-fluorophenyl)-2-(4-hydroxyphenyl)-5-(4-pyridyl)imidazole inhibits the reaction [Arsenic Trioxide results in increased phosphorylation of and affects the localization of STAT3 protein] (PMID 27174766)
- 4-(4-fluorophenyl)-2-(4-hydroxyphenyl)-5-(4-pyridyl)imidazole inhibits the reaction [Acrylamide results in increased expression of TNF mRNA] (PMID 29426002)
- 4-(4-fluorophenyl)-2-(4-hydroxyphenyl)-5-(4-pyridyl)imidazole inhibits the reaction [[TNF protein co-treated with Benzo(a)pyrene] results in increased expression of TNF protein] (PMID 21745554)
- 4-(4-fluorophenyl)-2-(4-hydroxyphenyl)-5-(4-pyridyl)imidazole inhibits the reaction [potassium bromate results in increased phosphorylation of TP53 protein] (PMID 20067818)
- 4-(4-fluorophenyl)-2-(4-hydroxyphenyl)-5-(4-pyridyl)imidazole inhibits the reaction [Quercetin results in increased expression of VEGFA mRNA] (PMID 26053266)
- 4-(4-fluorophenyl)-2-(4-hydroxyphenyl)-5-(4-pyridyl)imidazole inhibits the reaction [Quercetin results in increased expression of VEGFA protein] (PMID 26053266)

Effects on cell and tissue processes:
- 4-(4-fluorophenyl)-2-(4-hydroxyphenyl)-5-(4-pyridyl)imidazole inhibits the reaction [Bromocriptine results in increased apoptotic process], in Pituitary Gland, Cell Line, Tumor (PMID 10819748)
- 4-(4-fluorophenyl)-2-(4-hydroxyphenyl)-5-(4-pyridyl)imidazole promotes the reaction [Cocaine results in increased apoptotic process], in Fetus, Myocytes, Cardiac, Cells, Cultured (PMID 15365088)
- 4-(4-fluorophenyl)-2-(4-hydroxyphenyl)-5-(4-pyridyl)imidazole results in increased apoptotic process, in Fetus, Myocytes, Cardiac, Cells, Cultured (PMID 15365088)
- 4-(4-fluorophenyl)-2-(4-hydroxyphenyl)-5-(4-pyridyl)imidazole inhibits the reaction [Methoxychlor results in decreased gap junction-mediated intercellular transport], in Liver, Epithelial Cells, Cell Line (PMID 27413106)
- 4-(4-fluorophenyl)-2-(4-hydroxyphenyl)-5-(4-pyridyl)imidazole inhibits the reaction [vinclozolin results in decreased gap junction-mediated intercellular transport], in Liver, Epithelial Cells, Cell Line (PMID 27413106)
- 4-(4-fluorophenyl)-2-(4-hydroxyphenyl)-5-(4-pyridyl)imidazole inhibits the reaction [Arsenic Trioxide results in increased positive regulation of acute inflammatory response], in Microglia, Cell Line (PMID 27174766)
- 4-(4-fluorophenyl)-2-(4-hydroxyphenyl)-5-(4-pyridyl)imidazole inhibits the reaction [Quercetin results in increased positive regulation of cell population proliferation], in Bone Marrow Cells, Mesenchymal Stem Cells, Cells, Cultured (PMID 26053266)
- 4-(4-fluorophenyl)-2-(4-hydroxyphenyl)-5-(4-pyridyl)imidazole inhibits the reaction [Quercetin results in increased positive regulation of osteoblast differentiation], in Bone Marrow Cells, Mesenchymal Stem Cells, Cells, Cultured (PMID 26053266)
- 4-(4-fluorophenyl)-2-(4-hydroxyphenyl)-5-(4-pyridyl)imidazole inhibits the reaction [Arsenic Trioxide results in increased positive regulation of p38MAPK cascade], in Microglia, Cell Line (PMID 27174766)
- 4-(4-fluorophenyl)-2-(4-hydroxyphenyl)-5-(4-pyridyl)imidazole inhibits the reaction [Quercetin results in increased positive regulation of p38MAPK cascade], in Bone Marrow Cells, Mesenchymal Stem Cells, Cells, Cultured (PMID 26053266)
- 4-(4-fluorophenyl)-2-(4-hydroxyphenyl)-5-(4-pyridyl)imidazole inhibits the reaction [Arsenic Trioxide results in increased positive regulation of receptor signaling pathway via JAK-STAT], in Microglia, Cell Line (PMID 27174766)
- 4-(4-fluorophenyl)-2-(4-hydroxyphenyl)-5-(4-pyridyl)imidazole inhibits the reaction [[Arsenic Trioxide results in increased positive regulation of receptor signaling pathway via JAK-STAT] which affects the localization of STAT3 protein], in Microglia, Cell Line (PMID 27174766)
- 4-(4-fluorophenyl)-2-(4-hydroxyphenyl)-5-(4-pyridyl)imidazole inhibits the reaction [Phenylephrine results in decreased protein import into nucleus], in Myocytes, Cardiac, Cells, Cultured (PMID 25341891)
- 4-(4-fluorophenyl)-2-(4-hydroxyphenyl)-5-(4-pyridyl)imidazole inhibits the reaction [Phenylephrine affects regulation of cell size], in Myocytes, Cardiac, Cells, Cultured (PMID 25341891)
- 4-(4-fluorophenyl)-2-(4-hydroxyphenyl)-5-(4-pyridyl)imidazole inhibits the reaction [Phenylephrine affects regulation of nucleus size], in Myocytes, Cardiac, Cells, Cultured (PMID 25341891)
